Organism: Mus musculus
Source: miRTarBase
Content: experimentally tested microRNA to target interactions; genes are those of the organism named

Weak evidence from HITS-CLIP聽, PMID 24038734 (1):
Itga11

microRNA: hsa-miR-6785-5p
